A compound

## Properties
  Formula: C30H50O
  Exact mass: 426.3862
  Mol weight: 426.72

## Reactions
  (S)-2,3-Epoxysqualene <=> this compound (R09906, EC 5.4.99.46)

This compound is Shionone.
KEGG compound C17966
Also called: Shionon

## Cross-references
  CAS: 10376-48-4
  PubChem: 96024186
  ChEBI: 63459
  NIKKAJI: J9.810H
